Guanine nucleotide-binding protein alpha (Guanine nucleotide-binding protein G(s) subunit alpha isoforms short, GNAS, UniProt P63092)

Organism: Homo sapiens

Function:
Guanine nucleotide-binding proteins (G proteins) are involved as modulators or transducers in various transmembrane signaling systems. The G(s) protein is involved in hormonal regulation of adenylate cyclase:it activates the cyclase in response to beta-adrenergic stimuli

Reactions it takes part in:
Adenylate cyclase type 2 + Guanine nucleotide-binding protein alpha => Adenylate cyclase bound to G(s) subunit alpha
5-hydroxytryptamine receptor 4 + Guanosine triphosphate => 5-hydroxytryptamine receptor 4 + Guanosine diphosphate + Guanine nucleotide-binding protein gamma-beta + Guanine nucleotide-binding protein alpha; catalysed by Guanine nucleotide-binding protein alpha-beta-gamma